Organism: Bacillus cereus (strain G9842)

Member: 7-cyano-7-deazaguanine synthase, gene queC (BCG9842_B3949), UniProt B7IN35, EC 6.3.4.20
  7-carboxy-7-carbaguanine + NH4(+) + 2 ATP => 7-cyano-7-carbaguanine + 2 AMP + 2 diphosphate + 2 H(+) [RHEA:27982]
  7-carboxy-7-carbaguanine + ATP + H(+) => 7-carboxyadenylyl-7-carbaguanine + diphosphate [RHEA:85175]
  7-carboxyadenylyl-7-carbaguanine + NH4(+) => 7-amido-7-carbaguanine + AMP + 2 H(+) [RHEA:85179]
  7-amido-7-carbaguanine + ATP => 7-iminomethyladenylyl-7-carbaguanine + diphosphate [RHEA:85183]
  7-iminomethyladenylyl-7-carbaguanine => 7-cyano-7-carbaguanine + AMP + H(+) [RHEA:85187]
  Cofactors: Zn(2+)
  Function: Catalyzes the ATP-dependent conversion of 7-carboxy-7-deazaguanine (CDG) to 7-cyano-7-deazaguanine (preQ(0)).
  Evidence for the pathway: by sequence model

Pathway: 7-cyano-7-deazaguanine biosynthesis (purine metabolism) in Bacillus cereus (strain G9842).
